MNXR110833: reaction in the MetaNetX namespace

Reaction: dolichyl phosphate + G00140 = dolichyl beta-D-mannosyl phosphate + G00149
Not balanced or not checked.
Compounds:
- dolichyl phosphate (MNXM1107957; chebi:16214), C25H45O4P, charge 0, SMILES CC(C)=CCC/C(C)=C/CC/C(C)=C/CC/C(C)=C\CCC(C)CCOP(=O)(O)O
- G00140 (MNXM9266; keggG:G00140)
- dolichyl beta-D-mannosyl phosphate (MNXM733595; chebi:17624), C31H55O9P, charge 0, SMILES CC(C)=CCC/C(C)=C/CC/C(C)=C/CC/C(C)=C\CCC(C)CCOP(=O)(O)O[C@@H]1O[C@H](CO)[C@@H](O)[C@H](O)[C@@H]1O
- G00149 (MNXM7903; keggG:G00149)
EC numbers: 2.4.1.-

The same reaction in each source database:
- KEGG R07129: Dolichyl phosphate D-mannose + G00149 <=> Dolichyl phosphate + G00140
